Caption: Proposed model for rice tapetum-related gene regulatory network. In the genetic pathway of the rice tapetal layer, the oval circles represent transcription factors. The genes in the box represent downstream enzymes. The black arrows represent positive regulation, and the black dots represent lipid synthesis in tapetal cells. This model indicates that OsMS188 acts as a core hub to modulate tapetum development and pollen wall and cuticle formation. C, cuticle; E, epidermis; En, endothecium; In, intine; ML, middle layer; Ne, nexine; PM, plasma membrane; Se, sexine; T, tapetum; Ub, Ubisch body
Paper: OsMS188 Is a Key Regulator of Tapetum Development and Sporopollenin Synthesis in Rice. Yu Han, et al. Rice (N Y). 2021;14:4. PMC7788135, F8
Pathway figure: Proposed model for rice tapetum-related gene regulatory network
